PRKD3-DT (Homo sapiens): relations recorded in Comparative Toxicogenomics Database

PRKD3-DT is affected by gold molecular entity [PMID 34973136].